Organism: Homo sapiens

Complexes listed under this subunit:
[this subunit] x4 [PDB; PDB:6dlz, PDB:6dm1, PDB:6o9g, PDB:6dm0]

Subunit: CACNG2